Type: protein
Organism: Homo sapiens

Targets:
1. [this protein] stabilizes AP-2/clathrin vescicle (complex) by binding. PMID 24789820
2. [this protein] up-regulates CDC42 by binding. PMID 15824104
3. [this protein] up-regulates the activity of CDC42 as a guanine nucleotide exchange factor. PMID 30540523

Regulator: ITSN1
Identifier: Q15811
Protein name: Intersectin-1